Signaling pathways regulating Müller glia cell dedifferentiation and proliferation following retinal injury in zebrafish
Müller glial cell‐dependent regeneration of the neural retina: An overview across vertebrate model systems. Annaïg Hamon, et al. Dev Dyn. 2016 Jul;245(7):727-738. PMC4900950, F3

Signaling pathways regulating Müller glia cell dedifferentiation and proliferation following retinal injury in zebrafish. A: Dying photoreceptors (light grey) secrete TNFα, which triggers Müller cell response to injury. Activated Müller glia cells (in blue) are a source of growth factors and cytokines, which impinge on Stat3 and Ascl1 genes through the MAPK–Erk, PI3K/Akt, and Jak–Stat signaling cascades. Ascl1 and Stat3 promote Müller glia dedifferentiation and proliferation (in red). Wnt/ß‐catenin signaling pathway is also activated in Müller glia cells following retinal damage and promotes Ascl1 expression. On the other hand, Notch inhibits Ascl1/Stat3 expression and thereby preserves a pool of quiescent Müller glia in the injured retina. Smad2/3‐mediated TGFβ signaling also inhibits the proliferative response of Müller glia following photoreceptor destruction. Although an initial increase in TGFβ signaling occurs in Müller cells following injury, its subsequent inhibition by the corepressors Tgif1 and Six3b promotes Müller glia proliferation. B: Illustration of regulatory cascades involving Ascl1 gene in zebrafish Müller cells following injury. i: Wnt signaling and ASCL1 are part of a feedback loop: Wnt signaling promotes Ascl1 expression in activated Müller cells. ASCL1 is upstream the transcriptional repressor Insm1, which inhibits the expression of the Wnt signaling inhibitor Dkk and stimulates the expression of Wnt4a ligand. On the other hand, Insm1 also restricts the response of Müller cells by negatively regulating hb‐egf expression. ii: ASCL1 acts upstream of Lin‐28, which represses the micro‐RNA let‐7, a repressor of regeneration‐associated genes. iii: Notch signaling and ASCL1 are part of a negative feedback loop. Notch signaling is activated by the HB‐EGF/MAPK/ASCL1‐signalling cascade but inhibits Stat3, Ascl1 and hb‐egf expression.

Text mining of the figure suggests these Danio rerio genes: tnfa, stat3, ctnnb1, six3b, tgif1, smad2
Text mining of the figure suggests these Homo sapiens genes: STAT3, ASCL1, CTNNB1, TGIF1, SMAD2, SMAD3, HBEGF, INSM1
Text mining of the figure suggests these Mus musculus genes: Stat3, Ascl1, Ctnnb1, Tgif1, Smad2, Smad3, Hbegf, Insm1
